Pathway figure: Prolonged Fasting reduces IGF-1/PKA to promote hematopoietic stem cell-based regeneration and reverse immunosuppression
Paper: Prolonged Fasting reduces IGF-1/PKA to promote hematopoietic stem cell-based regeneration and reverse immunosuppression. Chia-Wei Cheng, et al. Cell Stem Cell. ;14(6):810-823. PMC4102383, F7
Text mining of the figure suggests these Homo sapiens genes: IGF1, CMKLR2, KRAS, HRAS, NRAS, RORC, ADCY1, ADCY2, ADCY3, ADCY4, ADCY5, ADCY6, ADCY7, ADCY8, ADCY9, ADCY10, PRKAR1A, PRKAR1B, PRKAR2A, PRKAR2B, PRKACA, PRKACB, PRKACG, CD2, EHMT2, FOXO1, CREB1, CREB3, CREB5, CREB3L1, CREB3L2, CREB3L3, CREB3L4, CREM, ATF1, ATF2

Caption: (A) A simplified model for a partially conserved nutrient signaling PKA pathway in yeast and mammalian cells. Arrows show promotion actions and horizontal bars indicate inhibitory actions. GH, growth hormone; AC, adenylate cyclase; PKA, protein kinase A; CREB, cAMP response element-binding protein; Foxo1, Forkhead box protein O1; G9a, H3 Lys-9 methyltransferase.(B) A simplified model for PF-induced effects on WBC and HSCs. Fasting causes a major reduction in WBCs followed by their replenishment after re-feeding, based on effects on HSCs self-renewal resulting in increased progenitor and immune cells. These effects of PF can result in reversal of chemotherapy-based immunosuppression but also in the rejuvenation of the immune cell profile in old mice.
